D-aspartate + NAD(+) + H2O = oxaloacetate + NH4(+) + NADH + H(+)
Rhea reaction RHEA:76819

Left side:
- D-aspartate [D-aspartate(1−)]: CHEBI:29990; formula C4H6NO4, charge -1; SMILES [NH3+][C@H](CC(=O)[O-])C(=O)[O-]
- NAD(+) [NAD(1−)]: CHEBI:57540; formula C21H26N7O14P2, charge -1; SMILES NC(=O)c1ccc[n+]([C@@H]2O[C@H](COP(=O)([O-])OP(=O)([O-])OC[C@H]3O[C@@H](n4cnc5c(N)ncnc54)[C@H](O)[C@@H]3O)[C@@H](O)[C@H]2O)c1
- H2O [water]: CHEBI:15377; formula H2O, charge 0; SMILES O
Right side:
- oxaloacetate [oxaloacetate(2−)]: CHEBI:16452; formula C4H2O5, charge -2; SMILES O=C([O-])CC(=O)C(=O)[O-]
- NH4(+) [ammonium]: CHEBI:28938; formula H4N, charge 1; SMILES [NH4+]
- NADH [NADH(2−)]: CHEBI:57945; formula C21H27N7O14P2, charge -2; SMILES NC(=O)C1=CN([C@@H]2O[C@H](COP(=O)([O-])OP(=O)([O-])OC[C@H]3O[C@@H](n4cnc5c(N)ncnc54)[C@H](O)[C@@H]3O)[C@@H](O)[C@H]2O)C=CC1
- H(+) [hydron]: CHEBI:15378; formula H, charge 1; SMILES [H+]
Reaction SMILES (left to right): [NH3+][C@H](CC(=O)[O-])C(=O)[O-].NC(=O)C1=CC=C[N+]([C@@H]2O[C@H](COP(=O)([O-])OP(=O)([O-])OC[C@H]3O[C@@H](N4C=NC5=C4N=CN=C5N)[C@H](O)[C@@H]3O)[C@@H](O)[C@H]2O)=C1.[H]O[H]>>O=C([O-])CC(=O)C(=O)[O-].[H][N+]([H])([H])[H].NC(=O)C1=CN([C@@H]2O[C@H](COP(=O)([O-])OP(=O)([O-])OC[C@H]3O[C@@H](N4C=NC5=C4N=CN=C5N)[C@H](O)[C@@H]3O)[C@@H](O)[C@H]2O)C=CC1.[H+]
Status: approved, chemically balanced.
Comment: Published in: Itoh, N., Yachi, C. and Kudome, T. Determining a novel NAD+-dependent amine dehydrogenase with a broad substrate range from Streptomyces virginiae IFO 12827: purification and characterization. Journal of Molecular Catalysis B: Enzymatic 10 (2000) 281–290. DOI:10.1016/S1381-1177(00)00111-9

Enzymes curated in Swiss-Prot (1 proteins, 1 organisms):
- Streptomyces virginiae (Streptomyces cinnamonensis): ADK75_29445, Amine dehydrogenase (A0A0L8M630; experimental)
